AC3056
Rattus norvegicus, Comparative Toxicogenomics Database, MeSH C542786

Interactions in context:
- AC3056 inhibits the reaction [Streptozocin results in increased expression of RELA protein] (PMID 19040617)
